A drug

Properties
- Formula: C26H26FN7O2. C4H4O4. 2H2O
- Exact mass: 639.2453
- Mol weight: 639.63

Efficacy
- Antineoplastic

This drug is Abivertinib maleate (USAN).
KEGG drug D11362

Comment
- Chemical structure group: DG02997

Cross-references
- CAS: 1822357-78-7
- PubChem: 384585340
